CYP2R1 deficiency
KEGG variant 120227v1, Homo sapiens
Type: Loss of function
Gene: CYP2R1  cytochrome P450 family 2 subfamily R member 1

[Variations]
mutations; OmimVar: 608713

[Networks]
Cholesterol biosynthesis (nt06034)

[Diseases]
Vitamin D-dependent rickets (H01143)

[References]
Cheng JB et al. Genetic evidence that the human CYP2R1 enzyme is a key vitamin D 25-hydroxylase. Proc Natl Acad Sci U S A 101:7711-5 (2004) PMID:15128933
